Tenm4 (MGI:MGI:2447063)
GO-CAM causal activity model. Organism: Mus musculus.

Annotated activities:
- Tenm4 has identical protein binding; input Tenm4 [physical interaction: PMID 12000766]
- Tenm4 acts causally upstream of or within cardiac muscle cell proliferation [mutant phenotype: PMID 17350578]
- Tenm4 acts causally upstream of or within cardiac cell fate specification [mutant phenotype: PMID 17350578]
- Tenm4 acts causally upstream of or within gastrulation with mouth forming second [mutant phenotype: PMID 15489520]
Other statements:
- Tenm4 (located in plasma membrane) [direct assay: PMID 9649432]